MNXR144383: UDPglucose:flavonol 3-O-D-glucosyltransferase

Reaction: UDP + H(+) + quercetin 3-O-beta-D-glucoside = UDP-alpha-D-glucose + quercetin
Mass and charge balanced.
Compounds:
- UDP (MNXM1102128; chebi:58223), C9H11N2O12P2, charge -3, SMILES O=C1C=CN([C@@H]2O[C@H](COP(=O)([O-])OP(=O)([O-])[O-])[C@@H](O)[C@H]2O)C(=O)N1
- H(+) (MNXM1; mnx:PROTON), H, charge 1, SMILES [H+]
- quercetin 3-O-beta-D-glucoside (MNXM731494; chebi:144437), C21H19O12, charge -1, SMILES O=C1C(O[C@@H]2O[C@H](CO)[C@@H](O)[C@H](O)[C@H]2O)=C(C2=CC(O)=C(O)C=C2)OC2=C1C(O)=CC([O-])=C2
- UDP-alpha-D-glucose (MNXM1364019; chebi:58885), C15H22N2O17P2, charge -2, SMILES O=C1C=CN([C@@H]2O[C@H](COP(=O)([O-])OP(=O)([O-])O[C@H]3O[C@H](CO)[C@@H](O)[C@H](O)[C@H]3O)[C@@H](O)[C@H]2O)C(=O)N1
- quercetin (MNXM620; chebi:57694), C15H9O7, charge -1, SMILES O=C1C(O)=C(C2=CC(O)=C(O)C=C2)OC2=C1C(O)=CC([O-])=C2
EC numbers: 2.4.1.35 (phenol beta-glucosyltransferase); 2.4.1.91 (flavonol 3-O-glucosyltransferase)

The same reaction in each source database:
- KEGG R02158 (UDPglucose:flavonol 3-O-D-glucosyltransferase): UDP-glucose + Quercetin <=> UDP + Isoquercitrin
- MetaCyc RXN1F-462: UDP-alpha-D-glucose + quercetin => UDP + quercetin-3-O-beta-D-glucoside + H+
- Rhea 61180: quercetin + UDP-alpha-D-glucose = quercetin 3-O-beta-D-glucoside + UDP + H(+)
- SABIO-RK 13061: UDPglucose + Quercetin = UDP + Quercetin glucoside
- ModelSEED rxn26525 (RXN1F-462.c): Quercetin + UDP-GLUCOSE = UDP + glucosyl 3-quercetin
- ModelSEED rxn36718 (flavonol 3-O-glucosyltransferase; FLAVONOL-3-O-GLUCOSYLTRANSFERASE-RXN.c.metaexp.CPD-12575_CPD-520_CPD1F-437; GTI; UDP-glucose:flavonol 3-O-D-glucosyltransferase; UDP-glucose:flavonol 3-O-glucosyltransferase; UDPG:flavonoid-3-O-glucosyltransferase; uridine diphosphoglucose-flavonol 3-O-glucosyltransferase): UDP-glucose + Quercetin = UDP + glucosyl 3-quercetin
- ModelSEED rxn38103 (FLAVONOL-3-O-GLUCOSYLTRANSFERASE-RXN.e.maizeexp.CPD-12575_CPD-520_CPD1F-437; GTI; UDP-glucose:flavonol 3-O-D-glucosyltransferase; UDP-glucose:flavonol 3-O-glucosyltransferase; UDPG:flavonoid-3-O-glucosyltransferase; flavonol 3-O-glucosyltransferase; uridine diphosphoglucose-flavonol 3-O-glucosyltransferase): UDP-glucose + Quercetin = UDP + glucosyl 3-quercetin
- ModelSEED rxn38542 (RXN1F-462.e): Quercetin + UDP-GLUCOSE = UDP + glucosyl 3-quercetin
